Desoxycorticosterone
Danio rerio, Comparative Toxicogenomics Database, MeSH D003900

Effects on cell and tissue processes:
- Desoxycorticosterone results in decreased pronephric glomerulus morphogenesis, in Embryo, Nonmammalian, Kidney Glomerulus (PMID 38964340)
- Desoxycorticosterone results in decreased pronephros development, in Embryo, Nonmammalian, Pronephros (PMID 38964340)
